Reaction: Reduced acceptor (MNXM1102420) + methyl phenylglyoxalate (MNXM157905) = Methyl (S)-mandelate (MNXM168328) + Acceptor (MNXM8975)
Not balanced or not checked.
Compounds:
- Reduced acceptor (MNXM1102420; sabiorkM:3063)
- methyl phenylglyoxalate (MNXM157905; chebi:84256), C9H8O3, charge 0, SMILES COC(=O)C(=O)C1=CC=CC=C1
- Methyl (S)-mandelate (MNXM168328; sabiorkM:26485), C9H10O3, charge 0, SMILES COC(=O)[C@@H](O)C1=CC=CC=C1
- Acceptor (MNXM8975; keggC:C00028)

The same reaction in each source database:
- SABIO-RK: Acceptor + Methyl (S)-mandelate = Reduced acceptor + Methyl 2-oxo-2-phenylacetate

Names: (S)-mandelate dehydrogenase
EC numbers: 1.1.99.31 ((S)-mandelate dehydrogenase)
Source identifiers: SABIO-RK 11388
MetaNetX MNXR130467
